MNXR157149: Exchange of ThrPheArg

Reaction: Threonyl-Phenylalanyl-Arginine [side 1] = Threonyl-Phenylalanyl-Arginine [side 2]
Mass and charge balanced. Transport between compartments.

The same reaction in each source database:
- BiGG EX_thrphearg_e (Exchange of ThrPheArg): Threonyl-Phenylalanyl-Arginine [model boundary] = Threonyl-Phenylalanyl-Arginine [extracellular]
